Reaction: Phosphatidylinositol 3,4,5-trisphosphate(plasmodium,C16:0,C18:1) (MNXM1093624) [side 1] = Phosphatidylinositol 3,4,5-trisphosphate(plasmodium,C16:0,C18:1) (MNXM1093624) [side 2]
Mass and charge balanced. Transport between compartments.

The same reaction in each source database:
- BiGG: Phosphatidylinositol 3,4,5-trisphosphate(plasmodium,C16:0,C18:1) [model boundary] = Phosphatidylinositol 3,4,5-trisphosphate(plasmodium,C16:0,C18:1) [cytosol]

Names: DMpail345ppf160181

Source identifiers: BiGG DM_pail345p_pf_16_0_18_1_c
MetaNetX MNXR155944
